Curated chemical-gene interactions, Comparative Toxicogenomics Database
Organism: Rattus norvegicus

The compound results in increased expression of mRNA:
- Abcb1a, Ccnd1 (PMID 18624906)

The compound results in increased expression of protein:
- Abcb1a (PMID 18624906)

Effects on cell and tissue processes:
- the compound results in increased mesenchymal cell differentiation involved in kidney development, in Kidney, Mesoderm, Microphysiological Systems (PMID 17329570)

Compound: 6-bromoindirubin-3'-oxime (MeSH C483321)
